Hydroxyamphetamine hydrobromide and tropicamide
KEGG drug D11625
Also called: Paremyd (TN)

## Properties
- Component: Hydroxyamphetamine hydrobromide, Tropicamide

## Efficacy
- Mydriatic

## Classification
- USP drug classification > Ophthalmic Agents > Ophthalmic Agents, Combinations > Hydroxyamphetamine Hydrobromide/ Tropicamide

## Cross-references
- PubChem: 405226492
